Ortholog: manganese transport system ATP-binding protein
KEGG ortholog K11603
Symbol: mntA
EC: 7.2.2.5

Pathways:
ABC transporters (map02010)
Two-component system (map02020)

Functional classification:
KEGG Orthology (KO) > Brite Hierarchies > Protein families: signaling and cellular processes > Transporters
Enzymes > 7. Translocases > 7.2  Catalysing the translocation of inorganic cations > 7.2.2  Linked to the hydrolysis of a nucleoside triphosphate > 7.2.2.5  ABC-type Mn2+ transporter
Transporters > ABC transporters, prokaryotic type > Metallic cation, iron-siderophore and vitamin B12 transporters > Manganese transporter

Genes in model organisms:
Synechocystis sp. PCC 6803: mntA

Cross-references:
COG: COG1121
GO: 0015410
TC: 3.A.1.15.1

References:
Ogawa T et al. A two-component signal transduction pathway regulates manganese homeostasis in Synechocystis 6803, a photosynthetic organism. J Biol Chem 277:28981-6 (2002) PMID:12039966 [Synechocystis]
Yamaguchi K et al. A two-component Mn2+-sensing system negatively regulates expression of the mntCAB operon in Synechocystis. Plant Cell 14:2901-13 (2002) PMID:12417709 [Synechocystis]
Bartsevich VV and Pakrasi HB. Molecular identification of an ABC transporter complex for manganese: analysis of a cyanobacterial mutant strain impaired in the photosynthetic oxygen evolution process. EMBO J 14:1845-53 (1995) PMID:7743991
